One subsystem of iKS1317 (BioModels BIOMD0000001087), a genome-scale metabolic model of an unnamed organism: 20 reactions and 31 genes.
The model assigns no subsystems; reactions are grouped by the KEGG pathway of their KEGG reaction, so a group may be only a fragment of its pathway.

1. 3-deoxy-D-arabino-heptulosonate 7-phosphate synthetase, EC 2.5.1.54
   D-Erythrose 4-phosphate + H2O + Phosphoenolpyruvate => 2-Dehydro-3-deoxy-D-arabino-heptonate 7-phosphate + Phosphate  (cytoplasm)
   Genes: SCO2115 or SCE8.03c [SCO3210]

2. 3-dehydroquinate synthase, EC 4.2.3.4
   2-Dehydro-3-deoxy-D-arabino-heptonate 7-phosphate => 3-Dehydroquinate + Phosphate  (cytoplasm)
   Genes: aroB [SCO1494]

3. 3-dehydroquinate dehydratase, irreversible, EC 4.2.1.10
   3-Dehydroquinate => 3-Dehydroshikimate + H2O  (cytoplasm)
   Genes: SCO1961

4. shikimate dehydrogenase, EC 1.1.1.25
   3-Dehydroshikimate + H+ + NADPH <=> NADP+ + Shikimate  (cytoplasm)
   Genes: aroE [SCO1498]

5. shikimate kinase, EC 2.7.1.71
   ATP + Shikimate => ADP + H+ + Shikimate 5-phosphate  (cytoplasm)
   Genes: aroK [SCO1495]

6. 3-phosphoshikimate 1-carboxyvinyltransferase, EC 2.5.1.19
   Phosphoenolpyruvate + Shikimate 5-phosphate <=> 5-O-(1-Carboxyvinyl)-3-phosphoshikimate + Phosphate  (cytoplasm)
   Genes: SCO5212 or aroA [SCO6819]

7. chorismate synthase, EC 4.2.3.5
   5-O-(1-Carboxyvinyl)-3-phosphoshikimate => chorismate + Phosphate  (cytoplasm)
   Genes: SCO1496

8. anthranilate synthase, EC 4.1.3.27
   chorismate + L-Glutamine => Anthranilate + L-Glutamate + H+ + Pyruvate  (cytoplasm)
   Genes: (SCO3213 and SCO3214) or SCO2043 or SCO2117

9. anthranilate phosphoribosyltransferase, EC 2.4.2.18
   Anthranilate + 5-Phospho-alpha-D-ribose 1-diphosphate => Diphosphate + N-(5-Phospho-D-ribosyl)anthranilate  (cytoplasm)
   Genes: trpD [SCO2147] or SCO3212

10. phosphoribosylanthranilate isomerase (irreversible), EC 5.3.1.24
   N-(5-Phospho-D-ribosyl)anthranilate => 1-(2-Carboxyphenylamino)-1-deoxy-D-ribulose 5-phosphate  (cytoplasm)
   Genes: SCO2050

11. indole-3-glycerol-phosphate synthase, EC 4.1.1.48
   1-(2-Carboxyphenylamino)-1-deoxy-D-ribulose 5-phosphate + H+ => C'-(3-Indolyl)-glycerol 3-phosphate + CO2 + H2O  (cytoplasm)
   Genes: trpC [SCO2039] or SCO3211

12. tryptophan synthase (indoleglycerol phosphate), EC 4.2.1.20
   C'-(3-Indolyl)-glycerol 3-phosphate + L-Serine => Glyceraldehyde 3-phosphate + H2O + L-Tryptophan  (cytoplasm)
   Genes: trpA [SCO2036] and SCO2037

13. tryptophan synthase (indoleglycerol phosphate), EC 4.2.1.20
   C'-(3-Indolyl)-glycerol 3-phosphate => Glyceraldehyde 3-phosphate + Indole  (cytoplasm)
   Genes: trpA [SCO2036] and SCO2037

14. tryptophan synthase (indole), EC 4.2.1.20
   Indole + L-Serine => H2O + L-Tryptophan  (cytoplasm)
   Genes: trpA [SCO2036] and SCO2037

15. phenylalanine transaminase, EC 2.6.1.9
   2-Oxoglutarate + L-Phenylalanine <=> L-Glutamate + Phenylpyruvate  (cytoplasm)
   Genes: SCI39.06 [SCO1859] or SCO2053 or SCO3944 or SCO4645 or SCH10.36 [SCO3658]

16. tyrosine transaminase, EC 2.6.1.9
   2-Oxoglutarate + L-Tyrosine <=> 3-(4-Hydroxyphenyl)pyruvate + L-Glutamate  (cytoplasm)
   Genes: SCI39.06 [SCO1859] or SCO2053 or SCO3944 or SCO4645 or SCH10.36 [SCO3658]

17. chorismate mutase, EC 5.4.99.5
   chorismate => Prephenate  (cytoplasm)
   Genes: SCI51.02c [SCO1762] or SC7H2.33c [SCO2019] or SCO4784

18. prephenate dehydrogenase, EC 1.3.1.12
   NAD+ + Prephenate => 3-(4-Hydroxyphenyl)pyruvate + CO2 + NADH  (cytoplasm)
   Genes: SCO1761 or SCE8.14c [SCO3221]

19. prephenate dehydratase, EC 4.2.1.51
   H+ + Prephenate => CO2 + H2O + Phenylpyruvate  (cytoplasm)
   Genes: SCO3962

20. chorismate pyruvate-lyase (amino-accepting; anthranilate-forming), EC 4.1.3.27
   chorismate + Ammonium => Anthranilate + H2O + H+ + Pyruvate  (cytoplasm)
   Genes: SCO3213 and (SCO3214 or SCO2043)

Genes: trpD, SCO3212, SCO3213, SCO3214, SCO2043, SCO2117, SCI51.02c, SC7H2.33c, SCO4784, SCO1496, SCO2115, SCE8.03c, aroB, SCO1961, trpC, SCO3211, SCI39.06, SCO2053, SCO3944, SCO4645, SCH10.36, SCO1761, SCE8.14c, SCO3962, SCO2050, SCO5212, aroA, aroE, aroK, trpA, SCO2037

Subsystem: Phenylalanine, tyrosine and tryptophan biosynthesis